Ligand: hypocretin (orexin) neuropeptide precursor (HCRT)
Organism: Homo sapiens

Receptors in cell-cell communication lists:
- HCRTR 1/2: listed by Kirouac 2010